Kinetic measurements of one enzymatic reaction
Arabidopsis thaliana: phenol beta-glucosyltransferase (EC 2.4.1.35), UGT71C1 (O82381). Source: Regioselectivity of glucosylation of caffeic acid by a UDP-glucose:glucosyltransferase is maintained in planta (PMID 12741958).
  forward direction; rate law Michaelis-Menten; recombinant; pH 7, 30 °C; Km(Luteolin) 0.00012 M, concentration(UDPglucose) 0.005 M, kcat/Km(Luteolin) 4730 M^-1 s^-1, concentration(unknown compound) 0.005 mg/ml, concentration(Luteolin) 0 to 0.005 M

Reaction: UDPglucose + Luteolin <-> UDP + Luteolin glucoside (SABIO-RK)